# parkin coregulated gene protein
KEGG ortholog K26163
Symbol: PACRG

Functional classification
KEGG Orthology (KO) > Brite Hierarchies > Protein families: genetic information processing > Ubiquitin system
Ubiquitin system > Ubiquitin ligases (E3) > Multi subunit type E3 > Multi subunit type E3 associated proteins

Genes in model organisms
Homo sapiens (human): PACRG
Mus musculus (house mouse): Pacrg
Drosophila melanogaster (fruit fly): CG15120
Caenorhabditis elegans (nematode): pcrg-1
Rattus norvegicus (rat): Pacrg
Danio rerio (zebrafish): pacrg

Cross-references
GO: 0001664 0043014 0048487 0051087 0030544 0051879

References
West AB et al. Identification of a novel gene linked to parkin via a bi-directional promoter. J Mol Biol 326:11-9 (2003) doi:10.1016/s0022-2836(02)01376-1
